Pathway figure: Mitochondrial function and localization in various lung epithelial cells during homeostasis
Paper: Mitochondria: at the crossroads of regulating lung epithelial cell function in chronic obstructive pulmonary disease. Mahyar Aghapour, et al. Am J Physiol Lung Cell Mol Physiol. 2020 Jan 1;318(1):L149-L164. PMC6985875, F1
Automatic matches of the figure's words to Homo sapiens gene names (unchecked): FIS1, MFF, MFN1, OPA1, MFN2, TFAM, PINK1, ATG5

Caption: Schematic of mitochondrial function and localization in various lung epithelial cells during homeostasis. A: within the mitochondria, the double membrane with a folded inner membrane (IMM) forms cristae. The mitochondrial matrix contains circular mitochondrial DNA (mtDNA). Oxidative phosphorylation (OXPHOS), which provides the ATP required for cellular functions, occurs in this hyper-folded IMM. During OXPHOS, a proton gradient is established over the IMM through the flow of electrons through chains of enzymatic complexes (I–V), which leads to the production of reactive oxygen species (ROS), H2O, and as ATP. Cytochrome c and coenzyme Q facilitate the transfer of electrons during OXPHOS. Complexes I and III are the major sites of ROS production in the electron transport chain (ETC). Ubiquinol-cytochrome c reductase core II (UQCRC2) is a damage-sensitive protein that contributes to ROS generation in the complex III of ETC. Oxidation of cardiolipin (CL), the mitochondrial-specific lipid in the IMM, can induce oxidative damage. B: in the upper respiratory tract, the airway epithelium constitutes the first physical defensive barrier against inhaled pathogens and toxic gases and particles, whereas the type I and type II alveolar epithelial cells (AEC) that cover the alveolar surface facilitate gas exchange. C: the mitochondrial network is highly dynamic in lung epithelial cells. Various processes contribute to generation and degradation of mitochondria in the cells. These processes include fusion, fission, mitochondrial-specific autophagy (mitophagy), and mitochondrial biogenesis. During fission, recognition of activated dynamin-related protein 1 (DRP1) by surface receptors (FIS1, MFF, MID49, and MID51) leads to fragmentation of the mitochondrial outer membrane (OMM) and formation of new mitochondria. Mitochondria can form an elongated shape by fusion, in which mitochondrial membranes tether through fusion proteins in the IMM such as optic atrophy 1 (OPA1) and outer membranes mitofusin 1 (MFN1) and MFN2. Mitophagy is regulated by several proteins, including PTEN-induced kinase 1 (PINK1) and Parkin. In homeostatic conditions, translocation of PINK1 to the IMM triggers recruitment of E3 ligase Parkin, which leads to proteasomal degradation of PINK1. Upon mild stress mitochondria can undergo complete degradation by mitophagy, in which accumulation of PINK-1 in the OMM and subsequent ubiquitination of several proteins at the OMM by Parkin lead to engulfment of the damaged mitochondrion by autophagy compartments. Autophagy proteins LCB3, p62, ATG5/16, and beclin 1 facilitate the generation of phagophore and autophagosomes. Formation of new mitochondria can be triggered by activation of peroxisome proliferator-activated receptor-γ coactivator1α (PGC-1α) and downstream transcription factors, nuclear respiratory factors 1 and 2 (NRF1/2), and mitochondrial transcription factor A (TFAM). Activation of several proteins, including AMP-activated protein kinase (AMPK), mitogen-activated protein kinase (MAPK), and protein kinase C (PKC), may activate the PGC-1α signaling pathway and in turn lead to synthesis of mitochondria.
